histidine degradation III

Organism: Homo sapiens
Source: HumanCyc 17.1

Identifier: PWY-5030
Pathway class: L-histidine Degradation
Evidence: computational, experimental
References: PMID 13672973

Summary:
Sera and Yada were the first to show that L-histidine is converted to urocanate in mammalian livers. Following a period of controversy, it was shown that the histidase-catalyzed reaction is part of the major pathway for L-histidine degradation in mammals [PMID 13061415]. The pathway is similar to the one found in some bacteria ((L-histidine degradation I), but differs in the fate of the intermediate N-formimino-L-glutamate. Early observations of increased urinary excretion of N-formimino-L-glutamate in rats defficient in 5,6,7,8-tetrahydrofolate suggested that the later had a role in N-formimino-L-glutamate metabolism [PMID 13563480]. It was subsequently shown that N-formimino-L-glutamate was a very effective formylating agent in the enzymatic synthesis of formyl-folate in liver preparations [PMID 13475326], and a liver enzymatic system has been described as catalyzing the following reaction: N-formimino-L-glutamate + 5,6,7,8-tetrahydrofolate = L-glutamate + 10-formyl-tetrahydrofolate mono-L-glutamate + ammonia [PMID 13475327]. A few years later Tabor and Wyngarden published that this "reaction" was actually the sum of three separate reactions, carried out by the enzymes glutamate formimidoyltransferase, formimidoyltetrahydrofolate cyclodeaminase, and methenyltetrahydrofolate cyclohydrolase [PMID 13672973]. Yet in 1976 it was discovered that in Eukaryotes the first two reactions are actually catalyzed by a single bifunctional enzyme, formimidoyltetrahydrofolate cyclodeaminase / glutamate formimidoyltransferase (FTCD), that has both a formiminotransferase (FT) and a cyclodeaminase (CD) domains [PMID 999878]. Each of these domains has sequence similarity to the corresponding eubacterial genes encoding the corresponding mono-functional enzyme [PMID 7654689, 10773664]. The FT activity transfers the formimino group from N-formimino-L-glutamate to the N5 position of 5,6,7,8-tetrahydrofolate (THF) producing 5-formimidoyltetrahydrofolate and L-glutamate. 5-formimidoyltetrahydrofolate is then channeled to the deaminase catalytic site, where it undergoes cyclization to produce 5,10-methenyltetrahydrofolate mono-L-glutamate and ammonia. 5,10-methenyltetrahydrofolate mono-L-glutamate is an important precursor for coenzymes such as (6S)-5-formyl-tetrahydrofolate mono-L-glutamate and 10-formyl-tetrahydrofolate mono-L-glutamate, and for the biosynthesis of several nucleotides and other molecules, including S-adenosyl-L-methionine and N-formyl-L-methionine tRNA [PMID 15272307].

Steps:
1. L-histidine => ammonia + H+ + urocanate (EC 4.3.1.3; HISTIDINE-AMMONIA-LYASE-RXN)
   enzyme: histidase, encoded by HAL; evidence: experimental, PMID 8530107. Note: The human histidase enzyme has not been purified as of 2005. The G-9064 gene encoding it has been identifed [PMID 7916645] and cloned [PMID 8530107]. The enzyme catalyzes the conversion of L-histidine to urocanate, and is found in the liver and epidermis. In the liver, histidase is part of the L-histidine catabolic pathway, resulting in the formation of L-glutamate, ammonia, and a single carbon moiety. In the epidermis, urocanate is not modified enzymatically any further. Rather, it undergoes photoisomerization upon UV radiation absorption [PMID 6018239]. Thus, it is possible that the primary role of histidase in skin is not the degradation of L-histidine but the generation of urocanate, for the purpose of UV protection [PMID 1205508]. Histidase expression in the liver is regulated by glucocorticoids, glucagon, and estrogen [PMID 193832].
   enzyme: Histidine ammonia-lyase, encoded by HAL; located in cytosol
2. H2O + urocanate => H+ + 4-imidazolone-5-propionate (EC 4.2.1.49; UROCANATE-HYDRATASE-RXN)
   enzyme: Probable urocanate hydratase, encoded by UROC1
3. H2O + H+ + 4-imidazolone-5-propionate => N-formimino-L-glutamate (EC 3.5.2.7; IMIDAZOLONEPROPIONASE-RXN)
   enzyme: Probable imidazolonepropionase, encoded by AMDHD1; located in cytoplasm; evidence: computational
4. tetrahydrofolate + N-formimino-L-glutamate => L-glutamate + 5-formiminotetrahydrofolate (EC 2.1.2.5; GLUTAMATE-FORMIMINOTRANSFERASE-RXN)
   enzyme: Formimidoyltetrahydrofolate cyclodeaminase, encoded by FTCD; located in cytoplasm
   enzyme: glutamate formimidoyltransferase, encoded by FTCD; evidence: experimental, PMID 12815595. Note: Mammalian formiminotransferase cyclodeaminase (FTCD), a large homooctamer, plays an important role in coupling histidine catabolism with folate metabolism. The enzyme is linked to two human diseases, autoimmune hepatitis [PMID 10029623] and glutamate formiminotransferase deficiency [PMID 12815595]. FTCD is present in every mammalian cell type, either free in the cytosol or tightly bound to the Golgi complex [PMID 9677387], although it is most abundant in the liver [PMID 10773664]. It consisits of two domains. The formiminotransferase (FT) domain and the cyclodeaminase (CD) domain. Each of these domains has sequence similarity to the corresponding eubacterial genes [PMID 7654689, 10773664]. The FT activity transfers the formimino group from N-formimino-L-glutamate to the N5 position of 5,6,7,8-tetrahydrofolate (THF) to produce 5-formimidoyltetrahydrofolate and L-glutamate. The 5-formimidoyltetrahydrofolate is then channeled to the deaminase catalytic site where it undergoes cyclization to produce 5,10-methenyltetrahydrofolate mono-L-glutamate and ammonia. 5,10-methenyltetrahydrofolate mono-L-glutamate is an important precursor for coenzymes such as (6S)-5-formyl-tetrahydrofolate mono-L-glutamate and 10-formyl-tetrahydrofolate mono-L-glutamate, and for the biosynthesis of several nucleotides and other molecules, including S-adenosyl-L-methionine and N-formyl-L-methionine tRNA [PMID 15272307].
5. H+ + 5-formiminotetrahydrofolate => ammonia + 5,10-methenyltetrahydrofolate (EC 4.3.1.4; 4.3.1.4-RXN)
   enzyme: formimidoyltetrahydrofolate cyclodeaminase, encoded by FTCD; evidence: experimental, PMID 12815595. Note: Mammalian formiminotransferase cyclodeaminase (FTCD), a large homooctamer, plays an important role in coupling histidine catabolism with folate metabolism. The enzyme is linked to two human diseases, autoimmune hepatitis [PMID 10029623] and glutamate formiminotransferase deficiency [PMID 12815595]. FTCD is present in every mammalian cell type, either free in the cytosol or tightly bound to the Golgi complex [PMID 9677387], although it is most abundant in the liver [PMID 10773664]. It consisits of two domains. The formiminotransferase (FT) domain and the cyclodeaminase (CD) domain. Each of these domains has sequence similarity to the corresponding eubacterial genes [PMID 7654689, 10773664]. The FT activity transfers the formimino group from N-formimino-L-glutamate to the N5 position of 5,6,7,8-tetrahydrofolate (THF) to produce 5-formimidoyltetrahydrofolate and L-glutamate. The 5-formimidoyltetrahydrofolate is then channeled to the deaminase catalytic site where it undergoes cyclization to produce 5,10-methenyltetrahydrofolate mono-L-glutamate and ammonia. 5,10-methenyltetrahydrofolate mono-L-glutamate is an important precursor for coenzymes such as (6S)-5-formyl-tetrahydrofolate mono-L-glutamate and 10-formyl-tetrahydrofolate mono-L-glutamate, and for the biosynthesis of several nucleotides and other molecules, including S-adenosyl-L-methionine and N-formyl-L-methionine tRNA [PMID 15272307].
   enzyme: Formimidoyltetrahydrofolate cyclodeaminase, encoded by FTCD; located in cytoplasm; evidence: PMID 10029623, 10773664, 10830953. Note: Formiminotransferase cyclodeaminase; liver-specific autoantigen recognized by sera of autoimmune hepatitis patients. Summary: FTCD is a bifunctional enzyme that channels 1-carbon units from formiminoglutamate, a metabolite of the histidine degradation pathway, to the folate pool.[supplied by OMIM] [PMID 11125071]
6. 5,10-methenyltetrahydrofolate + H2O <=> H+ + 10-formyl-tetrahydrofolate (EC 3.5.4.9; METHENYLTHFCYCLOHYDRO-RXN)
   enzyme: methenyltetrahydrofolate cyclohydrolase, gene not recorded (protein bifunctional methylenetetrahydrofolate dehydrogenase/cyclohydrolase mitochondrial precursor)
   enzyme: Methenyltetrahydrofolate cyclohydrolase, encoded by MTHFD2; located in mitochondrion; evidence: PMID 8218174, 2587219. Note: NAD-dependent methylene tetrahydrofolate dehydrogenase-cyclohydrolase; may provide formyltetrahydrofolate for formylmethionyl tRNA synthesis; involved in initiation of mitochondrial protein synthesis. Summary: This gene encodes a nuclear-encoded mitochondrial bifunctional enzyme with methylenetetrahydrofolate dehydrogenase and methenyltetrahydrofolate cyclohydrolase activities. The enzyme functions as a homodimer and is unique in its absolute requirement for magnesium and inorganic phosphate. Formation of the enzyme-magnesium complex allows binding of NAD. [PMID 11125071]
   enzyme: methenyltetrahydrofolate cyclohydrolase, encoded by MTHFD1; evidence: experimental, PMID 1881876. Note: The enzymes 5,10-methylenetetrahydrofolate dehydrogenase (EC 1.5.1.5), 5,10-methenyltetrahydrofolate cyclohydrolase (EC 3.5.4.9) and 10-formyltetrahydrofolate synthetase (EC 6.3.4.3) catalyze three sequential reactions in the interconversion of one-carbon derivatives of tetrahydrofolate, which are substrates for methionine, thymidylate, and de novo purine syntheses. These enzymes exist in nature both as single enzymes and as different enzyme conjugates [PMID 3053686]. Eukaryotic MTHFD enzymes are trifunctional protein, comprising three domains (D/C/S), catalyzing the three activites, namely methylenetetrahydrofolate dehydrogenase (D), methenyltetrahydrofolate cyclohydrolase (C), and formyltetrahydrofolate synthetase (S). The D/C/S enzyme exists in solution as a dimer [PMID 1881876]. A D/C version of the enzyme, consisting of only two of the three domain, still maintains bifunctional activity and exists as a dimer. This 67 kDa enzyme has been purified as well, and its 3-D structure has been resolved at 1.5 Å resolution [PMID 9519408].
   enzyme: Methenyltetrahydrofolate cyclohydrolase, encoded by MTHFD2L
   enzyme: Formyltetrahydrofolate synthetase, encoded by MTHFD1; located in mitochondrion

Genes (7): HAL, UROC1, AMDHD1, FTCD, MTHFD2, MTHFD1, MTHFD2L
